Pathway figure: Biosynthesis of AI-2 and downstream responses to AI-2 (A) The activated methyl cycle (AMC) is the metabolic pathway in which AI-2 is generated
Paper: Helicobacter pylori luxS mutants cause hyperinflammatory responses during chronic infection. Christina Yang, et al. Microbiol Spectr. 2025 Jan;13(1). PMC11705807, F1
Text mining of the figure suggests these Homo sapiens genes: IGKV2D-19, DPYD, XS, CDIPT, ACSM3, GPR162, APP, SUCLA2, AFM, DEPP1, GOPC, S100A8

Caption: Biosynthesis of AI-2 and downstream responses to AI-2 (A) The activated methyl cycle (AMC) is the metabolic pathway in which AI-2 is generated. AI-2 is a byproduct of the AMC. 4,5-Dihydroxyl-2,3-pentadione (DPD) spontaneously cyclizes to form AI-2. (B) The characterized downstream responses to AI-2 in H. pylori
